Target: ASCC1
Organism: Homo sapiens
Identifier: Q8N9N2
Protein name: Activating signal cointegrator 1 complex subunit 1

Regulation collected from pathway and interaction resources:
1. Signalling regulators without a cited paper, each activates ASCC1: FGR, GSK3B, MAPKAPK5, PDPK1, STK17A, SYK, TBK1, TGFBR2 [Wang]
2. FOXP3 (Forkhead box protein P3) regulates transcription of ASCC1 [HTRIdb; PMID 20554955]
3. HIF1A (Hypoxia-inducible factor 1-alpha) regulates transcription of ASCC1 [HTRIdb; PMID 19828020]
4. Binding partners, no direction known: ASCC3 [HINT, HPRD, IntAct; PMID 29997253, 33961781, 12077347]

Intercellular roles and location: intracellular